Ortholog: (S)-beta-macrocarpene synthase
KEGG ortholog K15797
Symbol: TPS6_11
EC: 5.5.1.17

## Reactions catalysed
* (S)-beta-Bisabolene <=> (S)-beta-Macrocarpene (R09625)

## Pathways
* Sesquiterpenoid and triterpenoid biosynthesis (map00909)

## Functional classification
* Enzymes > 5. Isomerases > 5.5  Intramolecular lyases > 5.5.1  Intramolecular lyases (only sub-subclass identified to date) > 5.5.1.17  (S)-beta-macrocarpene synthase

## References
* Kollner TG et al. Protonation of a neutral (S)-beta-bisabolene intermediate is involved in (S)-beta-macrocarpene formation by the maize sesquiterpene synthases TPS6 and TPS11. J Biol Chem 283:20779-88 (2008) PMID:18524777
